Organism: Arabidopsis thaliana
Source: AraCyc PMN 17

Steps:
1. L-aspartate + dioxygen => H+ + 2-iminosuccinate + hydrogen peroxide (EC 1.4.3.16)
   enzyme: L-aspartate oxidase, encoded by AT5G14760; evidence: PMID 16698895, 14977569. Note: The cDNA encoding L-aspartate oxidase (AO) has been identified in Arabidopsis thaliana using a genomic approach [PMID 14977569]. The molecular function of the oxidative convertion of L-aspartate to iminoaspartete (synonym α-iminosuccinate) and hydrogen peroxide differs from EC 1.4.3.16 by not expressing deaminating activity, i.e. NH3 release. The enzyme activity was confirmed through functional complementation of L-aspartate oxidase deficient E. coli mutants (nadB-). Disruption of AO causes embryo-lethal phenotypes of Arabidopsis thaliana. The transformation of heterozygous plants with a constitutively expressed wild-type AO vector complemented the embryo-lethal phenotype of the homozygous allele [PMID 16698895].
2. 2-iminosuccinate + glycerone phosphate => quinolinate + 2 H2O + phosphate (EC 2.5.1.72)
   enzyme: quinolinate synthase, encoded by AT5G50210; evidence: PMID 16698895, 14977569. Note: The cDNA encoding quinolinate synthase (QS) has been identified in Arabidopsis thaliana using a genomic approach [PMID 14977569]. The enzyme catalyzes the formation of quinolinate from iminoaspartate. The enzyme activity was confirmed through functional complementation of quinolinate synthase deficient E. coli mutants (nadA-). Disruption of QS causes embryo-lethal phenotypes of Arabidopsis thaliana. The transformation of heterozygous plants with a constitutively expressed wild-type QS vector complemented the embryo-lethal phenotype of the homozygous allele [PMID 16698895].
3. 5-phospho-α-D-ribose 1-pyrophosphate + quinolinate + 2 H+ => β-nicotinate D-ribonucleotide + pyrophosphate + CO2 (EC 2.4.2.19)
   enzyme: quinolinate phosphoribosyltransferase, encoded by AT2G01350; evidence: PMID 16698895, 14977569. Note: The cDNA encoding quinolinate phosphoribosyltransferase (QPT) has been isolated in Arabidopsis thaliana using a genomic approach [PMID 14977569]. The enzyme catalyzes the formation of nicotinate mononucleotide (NaMN) from iminoaspartate. Disruption of QPT causes embryo-lethal phenotypes of Arabidopsis thaliana. The transformation of heterozygous plants with a constitutively expressed wild-type QPT vector complemented the embryo-lethal phenotype of the homozygous allele [PMID 16698895].
4. β-nicotinate D-ribonucleotide + ATP + H+ => nicotinate adenine dinucleotide + pyrophosphate (EC 2.7.7.18)
   enzyme: nicotinate-nucleotide adenylyltransferase, encoded by AT5G55810
5. ammonium + ATP + nicotinate adenine dinucleotide => H+ + AMP + pyrophosphate + NAD+ (EC 6.3.1.5)
   no enzyme is linked to this step in the database
6. ATP + nicotinate adenine dinucleotide + L-glutamine + H2O => H+ + L-glutamate + AMP + pyrophosphate + NAD+ (EC 6.3.5.1)
   enzyme: NAD(+) synthase (glutamine-hydrolyzing), encoded by AT1G55090
   follows step 4

Genes (5): AO, QS, QPT, NMNAT, AT1G55090

The pathway described above is: NAD de novo biosynthesis I

Identifier: PYRIDNUCSYN-PWY
Pathway class: NAD Biosynthesis
Linked pathways: 5-phospho-α-D-ribose 1-pyrophosphate -> PRPP biosynthesis; β-nicotinate D-ribonucleotide -> NAD salvage (plants); NAD+ -> NAD(P)/NADPH interconversion
References: PMID 15086800, 14977569, 14593172, 4422841, 11198422, 16714307, 16698895, 11153263, 12062417, 13731310, 4321550, 4351074, 14013029, 6338879

Summary:
Supporting evidence for this pathway in Arabidopsis thaliana col: This pathway is on the list of Common Viridiplantae Pathways (CVP) generated for the COMET project, which includes pathways that are thought to be present in all or most Viridiplantae species including algae. All UPP pathways are automatically imported into databases regardless of Pathologic predictions. Summary from MetaCyc: General Background Nicotinamide adenine dinucleotide (NAD) and its phosphorylated derivative, nicotinamide adenine dinucleotide phosphate (NADP) are two of the most important coenzymes in redox reactions in the cell. Generally, NAD is involved in catabolic reactions, while NADP is involved in anabolic reactions. Because of the positive charge on the nitrogen atom in the nicotinamide ring, the oxidized forms of these compounds are often depicted as NAD+ and NADP+, respectively. Most oxidation reactions in cells are accomplished by the removal of hydrogen atoms. In reactions where NAD or NADP participate, two hydrogen atoms are typically removed from the substrate. During the reduction of NAD+ (or NADP+) the molecule acquires two electrons and one proton, while the second proton is released into the medium. Thus a typical reaction involving NAD is in the form: NAD+ + 2H -> NADH + H+ Additional roles for NAD in the cell have been suggested, including involvement in transcriptional regulation, longevity, and age-associated diseases. In yeast, it has been shown that NAD affects longevity and transcriptional silencing through the regulation of the Sir2p family of NAD-dependent deacetylases [PMID 12648681, 14724176]. NAD is synthesised via two major pathways in both prokaryotic and eukaryotic systems; the de novo pathway, and the salvage pathway. In the prokaryotic de novo pathway, the nicotinate moiety of NAD is synthesized from L-aspartate (this pathway), while in eukaryotes the de novo pathway starts with L-tryptophan (NAD de novo biosynthesis II (from tryptophan)). About This Pathway As a general rule, most prokaryotes utilize the aspartate de novo pathway, in which the nicotinate moiety of NAD is synthesized from aspartate [PMID 11153263], while in eukaryotes, the de novo pathway starts with tryptophan [PMID 12062417] (NAD de novo biosynthesis II (from tryptophan)). The first attempt to elucidate a procaryotic pathway to NAD was reported by Ortega and Brown in 1960 [PMID 13731310]. They implicated (incorrectly) glycerol and a dicarboxylic acid as precursors in the synthesis of the pyridine ring of NAD in Escherichia coli. Subsequent work by Chandler et al. [PMID 4321550] established that L-aspartate is the dicarboxylic acid precursor. Suzuki et al., in 1973, established that the three carbon precursor is dihydroxyacetone phosphate (DHAP) and not glycerol [PMID 4351074]. In addition, Andreoli et al demonstrated that quinolinate was a key intermediate in this pathway [PMID 14013029]. Eventually it became clear that quinolinate is indeed a precursor, not only in this pathway, but in all known NAD biosynthetic pathways. NAD biosynthesis In Plants In plants current evidence strongly supports the NAD biosynthetic route from L-aspartate. However, the finding of gene homologs encoding enzymes of the early steps in the kynurenine pathway (NAD de novo biosynthesis II (from tryptophan) in the genome sequence of rice (Oryza sativa) does not rule out this pathway in monocotyledones and remains to be further investigated [PMID 16698895] [PMID 14977569]. The genome of the dicotyledonous plant Arabidopsis thaliana contains homologs to all genes that encode enzymatic steps in the corresponding bacterial pathway (this pathway). Many of those homologous sequences are found in cDNA databases [PMID 14593172] which indicates their transcription and functional role as protein encoding genes. The first reaction is the conversion of L-aspartate to iminoaspartate catalyzed by the L-aspartate oxidase (AO). This enzyme has been partially purified from cotton [PMID 6338879]. The cDNA has also been isolated from Arabidopsis thaliana and its molecular function confirmed through functional complementation of L-aspartate oxidase deficient Escherichia coli mutants (nadB-) [PMID 16698895]. It should be pointed out that the catalyzed reaction differs from the enzyme of the same name, assigned to EC 1.4.3.16, which deaminates L-aspartate forming oxaloacetate and NH3. Comparable to the L-aspartate oxidase of Arabidopsis thaliana the quinolinate synthase (QS) of this plant has been identified using a genomic approach. It could be demonstrated that the recombinant protein complemented quinolinate synthase deficient Escherichia coli mutants (nadA-) as well as the embryo-lethal phenotype of the homozygous allele in Arabidopsis [PMID 16698895]. The third reaction in the early steps of NAD biosynthesis from L-aspartate is catalyzed by quinolinate phosphoribosyltransferase (QPRtase) which has been isolated and characterized from different plants [PMID 4422841] [PMID 11198422] [PMID 16698895]. The enzyme catalyzes the formation of nicotinate mononucleotide (NaMN) the first intermediate that is also a component of the NAD recycling cycle [PMID 16714307]. The activity of the last two enzymes of the pathway, nicotinic-acid mononucleotide adenylyltransferase (NaMN-AT) and NAD synthase (NAD-S) has been determined in tobacco. For Arabidopsis thaliana those enzymes have been shown to exist as homologs in the genome, each of them encoded by a single gene [PMID 16698895] [PMID 14977569] but their biochemical function remains to be confirmed.
